Data on one enzyme class from the literature (BRENDA) (part 2 of 2)
Reaction and mechanism in Oryctolagus cuniculus: 5beta-cholestane-3alpha,7alpha,12alpha-triol + 6 reduced adrenodoxin + 6 H+ + 3 O2 = (25R)-3alpha,7alpha,12alpha-trihydroxy-5beta-cholestan-26-oate + 6 oxidized adrenodoxin + 4 H2O (reaction mechanism) [Holmberg-Betsholtz 1993]
Natural substrates and products in Oryctolagus cuniculus: 5beta-cholestane-3alpha,7alpha,12alpha-triol + reduced adrenodoxin + O2 -> (25R)-5beta-cholestane-3alpha,7alpha,12alpha,26-tetraol + oxidized adrenodoxin + H2O [Furster 1999, Holmberg-Betsholtz 1993]; 5-cholestene-3beta,7alpha-diol + reduced adrenodoxin + O2 -> 5-cholestene-3alpha,7alpha,26-triol + oxidized adrenodoxin + H2O [Wikvall 1984, Andemson 1989]; 5beta-cholestane-3alpha,7alpha,12alpha-triol + reduced adrenodoxin + O2 -> 5beta-cholestane-3alpha,7alpha,12alpha,26-tetraol + oxidized adrenodoxin + H2O [Wikvall 1984, Andemson 1989]; 5beta-cholestane-3alpha,7alpha-diol + reduced adrenodoxin + O2 -> 5beta-cholestane-3alpha,7alpha,26-triol + oxidized adrenodoxin + H2O [Wikvall 1984, Andemson 1989]; 7alpha-hydroxy-4-cholesten-3-one + reduced adrenodoxin + O2 -> 7alpha,26-dihydroxy-4-cholesten-3-one + oxidized adrenodoxin + H2O [Wikvall 1984, Andemson 1989]; cholesterol + reduced adrenodoxin + H+ + O2 -> 26-hydroxycholesterol + oxidized adrenodoxin + H2O [Wikvall 1984, Andemson 1989]; the enzyme catalyzes the first step in the oxidation of the side chain of sterol intermediates in the biosynthesis of bile acids [Andemson 1989]; (25R)-5beta-cholestane-3alpha,7alpha,12alpha,27-tetraol + reduced adrenodoxin + O2 -> 3alpha,7alpha,12alpha-trihydroxy-5beta-cholestanoic acid + oxidized adrenodoxin + H2O [Holmberg-Betsholtz 1993]; 5beta-cholestane-3alpha,7alpha,12alpha-triol + reduced adrenodoxin + O2 -> 3alpha,7alpha,12alpha-trihydroxy-5beta-cholestanoic acid + oxidzed adrenodoxin + H2O [Holmberg-Betsholtz 1993]
Substrates and products in Oryctolagus cuniculus: 5beta-cholestane-3alpha,7alpha,12alpha-triol + reduced adrenodoxin + O2 -> 5beta-cholestane-3alpha,7alpha,12alpha,27-tetrol + oxidized adrenodoxin + H2O (microsomal enzyme also catalyzes 25-hydroxylation of 5beta-cholestane-3alpha,7 alpha,12alpha-triol) [Hansson 1981]; 5beta-cholestane-3alpha,7alpha,12alpha,27-tetraol + reduced adrenodoxin + O2 -> 3alpha,7alpha,12alpha-trihydroxy-5beta-cholestane-27-oic acid + oxidized adrenodoxin + H2O (oxidation to the corresponding C27-acid) [Furster 1999]; cholesterol + reduced adrenodoxin + O2 -> 24-hydroxycholesterol + oxidized adrenodoxin + H2O [Furster 1999]; cholesterol + reduced adrenodoxin + O2 -> 27-hydroxycholesterol + oxidized adrenodoxin + H2O [Furster 1999]; cholesterol + reduced adrenodoxin + O2 -> 25-hydroxycholesterol + oxidized adrenodoxin + H2O [Furster 1999]; a multifunctional enzyme catalyzing also the reaction of 25-hydroxyvitamin D3 1alpha-hydroxylase, EC 1.14.13.13, as well as the 24- and 25-hydroxylation of cholesterol, the truncated enzyme form is less efficient than the full-length CYP27A in the 27-hydroxylation of C27-sterols, and much less efficient in the 25-hydroxylation of 1alpha-hydroxyvitamin D3 [Furster 1999]; the enzyme does not perform 7alpha-, 12alpha-, or 25-hydroxylations on C27-steroids [Wikvall 1984]; 3alpha,7alpha,12alpha-trihydroxy-5beta-cholestan-27-al + reduced adrenodoxin + O2 -> 3alpha,7alpha,12alpha-trihydroxy-5beta-cholestanoic acid + oxidized adrenodoxin + H2O [Holmberg-Betsholtz 1993]; the sterol 27-hydroxylase performs multiple monooxygenations in the conversion of 58-cholestane-3alpha,7alpha,12alpha-triol into 3alpha,7alpha,l2alpha-trihydroxy-5beta-cholestanoic acid, product identification by gas spectrometry [Holmberg-Betsholtz 1993]
Cofactors in Oryctolagus cuniculus: adrenodoxin [Furster 1999]; NADPH [Furster 1999, Wikvall 1984, Andemson 1989, Holmberg-Betsholtz 1993]; Ferredoxin [Wikvall 1984, Andemson 1989, Holmberg-Betsholtz 1993]
Activators (+) in Oryctolagus cuniculus: the enzyme is not affected by cardiolipin and dilauroylphosphatidylcholine [Furster 1999]
Inhibitors (-) in Oryctolagus cuniculus: the enzyme is not affected by cardiolipin and dilauroylphosphatidylcholine [Furster 1999]
Specific activity in Oryctolagus cuniculus: 27-hydroxylation activity of the full-length enzyme form is about 4fold higher than the activity of the truncated enzyme form [Furster 1999]
Localisation in Oryctolagus cuniculus: mitochondrion [Furster 1999, Wikvall 1984, Andemson 1989]
Source tissue in Oryctolagus cuniculus: kidney (truncated enzyme form) [Furster 1999]; liver (truncated enzyme form) [Furster 1999]; no truncated enzyme form in lung, testis, heart, or brain mitochondria [Furster 1999]; small intestine (truncated enzyme form) [Furster 1999]; spleen (truncated enzyme form) [Furster 1999]; liver [Wikvall 1984, Andemson 1989]
Post-translational modification in Oryctolagus cuniculus: proteolytic modification (the naturally occuring truncated enzyme form is formed by via proteolytic processing of CYP27A by endogenous protease) [Furster 1999]
Subunits in Oryctolagus cuniculus: x * 52000, full-length enzyme form, SDS-PAGE, x * 51000, truncated enzyme form, SDS-PAGE [Furster 1999]; amino acid sequence comparison of full-length and truncated enzyme forms [Furster 1999]; x * 56657, amino acid sequence calculation [Andemson 1989]
Molecular weight in Oryctolagus cuniculus: 51000 Da (x * 52000, full-length enzyme form, SDS-PAGE, x * 51000, truncated enzyme form, SDS-PAGE) [Furster 1999]; 52000 Da (x * 52000, full-length enzyme form, SDS-PAGE, x * 51000, truncated enzyme form, SDS-PAGE) [Furster 1999]; 56657 Da (x * 56657, amino acid sequence calculation) [Andemson 1989]
pH optimum in Oryctolagus cuniculus: 7.4 (assay at) [Furster 1999, Wikvall 1984, Holmberg-Betsholtz 1993]
Cloning in Oryctolagus cuniculus: DNA and amino acid sequence determinationa nd analysis, functional expression in COS-M6 cells, overview [Andemson 1989]
Purification in Oryctolagus cuniculus: full-length and truncated enzyme forms from liver mitochondria [Furster 1999]; native enzyme partially by mitochondria preparation [Andemson 1989]
Natural substrates and products in Mus musculus: cholesterol + reduced adrenodoxin + O2 -> 27-hydroxycholesterol + oxidized adrenodoxin + H2O [Voegeli 2013]
Substrates and products in Mus musculus: 5beta-cholestane-3alpha,7alpha,12alpha-triol + reduced adrenodoxin + O2 -> 5beta-cholestane-3alpha,7alpha,12alpha,27-tetrol + oxidized adrenodoxin + H2O [Okuda 1968b]
Cofactors in Mus musculus: adrenodoxin [Voegeli 2013]; NADPH (dependent on) [Voegeli 2013]
Function in Mus musculus: the rare disease cerebrotendinous xanthomatosis, CTX, is caused by a lack of CYP27A1 in humans, characterized by cholestanol-containing xanthomas in brain and tendons, but mice with the same defect do not develop xanthomas. Female cyp27a1 knockout mice have an increase of cholestanol of about 2.5fold in plasma, 6fold in tendons, and 12fold in brain. Treatment of cyp27a1-/- mice with 0.05% cholic acid normalizes the cholestanol levels in tendons and plasma and reduces the content in the brain. No significant difference between cyp27a1 knockout mice and wild-type mice with respect to content of cholesterol in the brain. 7alpha-Hydroxy-4-cholesten-3-one is an important precursor of cholestanol in the brain of the cyp27a1 knockoout mice [Bavner 2010]; malfunction (in Cyp27a1 knockout mice, the plasma concentrations of 27-hydroxycholesterol are undetectable. In the liver of the mutant mice, the increase in concentrations of active glucocorticoids is due to increased liver weight as a consequence of Cyp27a1 deficiency) [Voegeli 2013]; physiological function (in the liver, CYP27A1 catalyses the first step of the alternative pathway of bile acid biosynthesis and intermediate reactions in the classical pathway initiated by CYP7A1. In extrahepatic tissues, CYP27A1 plays a role in reverse cholesterol transport because its product 27-hydroxycholesterol is removed and carried to the liver, where it is converted to bile acids. 27-Hydroxycholesterol is a key regulator of cholesterol homeostasis. Sterol 27-hydroxylase (CYP27A1) catalyses the first step in the alternative pathway of bile acid synthesis by hydroxylating cholesterol to 27-hydroxycholesterol, which is a natural ligand for liver X receptor. In vitro agonist treatment of liver X receptor downregulates the activity of 11beta-hydroxysteroid dehydrogenase 1, HSD11B1, that is involved in regulation of intracellular availability of glucocorticoids) [Voegeli 2013]
Localisation in Mus musculus: mitochondrion [Bavner 2010, Voegeli 2013]
Source tissue in Mus musculus: brain [Bavner 2010]; liver [Bavner 2010, Voegeli 2013]; tendon [Bavner 2010]
Variants in Mus musculus: naturally occuring mutations in the CYP27A1 gene cause cerebrotendinous xanthomatosis, CTX. One of two Japanese patients is a compound heterozygote for Arg104Gln in exon 2 and Arg441Gln in exon 8, the other patient is a compound heterozygote for Arg441Trp in exon 8 and a second mutation not identified [Bavner 2010]; R104/R441QQ (naturally occuring mutations, cause cerebrotendinous xanthomatosis) [Bavner 2010]; R441W (naturally occuring mutation, involved in cerebrotendinous xanthomatosis) [Bavner 2010]; construction of enzyme knockout null mutant mice [Voegeli 2013]
Cloning in Mus musculus: gene CYP27A1, DNA and amino acid sequence determination and analysis, genotyping, overview [Bavner 2010]
Natural substrates and products in Macaca fascicularis: cholesterol + reduced adrenodoxin + O2 -> 27-hydroxycholesterol + oxidized adrenodoxin + H2O [Uno 2014]
Cofactors in Macaca fascicularis: adrenodoxin [Uno 2014]
Function in Macaca fascicularis: physiological function (CYP27A1, sterol 27-hydroxylase, catalyzes the oxidation of cholesterol to 27-hydroxycholesterol in the bile acid biosynthesis and participates in other processes of cholesterol homeostasis. CYP27A1 is also involved in metabolism of vitamin D as vitamin D hydroxylase) [Uno 2014]
Source tissue in Macaca fascicularis: adrenal gland [Uno 2014]; brain [Uno 2014]; heart [Uno 2014]; kidney [Uno 2014]; liver (CYP27A1 is most abundantly expressed in liver) [Uno 2014]; lung [Uno 2014]; tissue expression pattern, overview [Uno 2014]; ovary [Uno 2014]; small intestine [Uno 2014]; testis [Uno 2014]; uterus [Uno 2014]
Cloning in Macaca fascicularis: gene CYP27A1, cloned from liver cDNA, DNA and amino acid sequence determination and analysis, sequence comparisons and phylogenetic analysis [Uno 2014]
Natural substrates and products in Mycolicibacterium smegmatis: enzyme CYP125A4 also oxidizes cholesterol, although it has a much higher activity for the oxidation of 7alpha-hydroxycholesterol, EC 1.14.14.23. The enzyme forms 7alpha,26-dihydroxycholesterol [Frank 2015]
Function in Mycolicibacterium smegmatis: the ability of CYP125A4 to oxidize 7alpha-hydroxycholesterol is due, at least in part, to the presence of a smaller amino acid side chain facing C-7 of the sterol substrate than in CYP125A3 [Frank 2015]; physiological function (utilization of cholesterol is initiated by three cholesterol hydroxylases, CYP125A3, CYP142A2, and CYP125A4. A CYP125A3/CYP142A2 double knockout mutant of Mycobacterium smegmatis is still able to grow on cholesterol as sole carbom source, albeit at a slower rate than the wild-type) [Frank 2015]
Source tissue in Mycolicibacterium smegmatis: culture condition:cholesterol-grown cell (Mycobacterium smegmatis can grow on cholesterol as the sole carbon source) [Frank 2015]
Localisation in Bos taurus: mitochondrion [Charvet 2011]
Source tissue in Bos taurus: retina [Charvet 2011]
Post-translational modification in Bos taurus: side-chain modification (treatment of enzyme with iso[4]levuglandin E2 in vitro diminishes enzyme activity. Lys residues Lys134, Lys358, and Lys476, readily interact iso[4]levuglandin E2 in vitro, and modified CYP27A1 is present in the retina) [Charvet 2011]
Application in Bos taurus: medicine (treatment of enzyme with iso[4]levuglandin E2 in vitro diminishes enzyme activity. Lys residues Lys134, Lys358, and Lys476, readily interact iso[4]levuglandin E2 in vitro, and modified CYP27A1 is present in the retina. The post-translational modifications may exemplify a general mechanism whereby oxidative stress and inflammation deleteriously affect protein function, contributing, for example, to cholesterol-rich lesions associated with age-related macular degeneration and cardiovascular disease) [Charvet 2011]

Enzyme: EC 1.14.15.15: cholestanetriol 26-monooxygenase.
Protein in Oryctolagus cuniculus: similar enzyme catalyzing 25-hydroxylation of 5beta-cholestane-3alpha,7alpha,12alpha-triol [Hansson 1981]; full-length and truncated enzyme forms [Furster 1999]; male New Zealand White rabbits [Wikvall 1984]; studied in [Andemson 1989, Holmberg-Betsholtz 1993]
Names used in Oryctolagus cuniculus: CYP27A [Furster 1999, Wikvall 1984]; cytochrome P450c27 [Furster 1999]; cf. EC 1.14.13.13 [Furster 1999]; sterol 27-hydroxylase [Furster 1999, Holmberg-Betsholtz 1993]; cytochrome P-450 sterol 26-hydroxylase [Andemson 1989]; CYP27 [Holmberg-Betsholtz 1993]
Protein in Mus musculus: mouse [Okuda 1968b]; gene CYP27A1 [Bavner 2010]; Cyp27a1 (Q9DBG1) (gene CYP27A1) [Voegeli 2013]
Names used in Mus musculus: CYP27A1 [Bavner 2010, Voegeli 2013]; sterol 27-hydroxylase [Bavner 2010, Voegeli 2013]
Protein in Macaca fascicularis: CYP27A1 (B8K1T2) (gene CYP27A1) [Uno 2014]
Names used in Macaca fascicularis: CYP27A1 [Uno 2014]; sterol 27-hydroxylase [Uno 2014]
Protein in Mycolicibacterium smegmatis: gene CYP125A4 [Frank 2015]
Names used in Mycolicibacterium smegmatis: cholesterol C-26 hydroxylase [Frank 2015]; CYP125A4 [Frank 2015]; cytochrome P450 125A4 [Frank 2015]; cf. EC 1.14.14.23 [Frank 2015]
Protein in Bos taurus: studied in [Charvet 2011]

References:
[Okuda 1968b] Okuda, K.; Hoshita, N. Oxidation of 5-beta-cholestane-3alpha,7alpha, 12alpha-triol by rat-liver mitochondria (1968), Biochim. Biophys. Acta, 164, 381-388.
[Hansson 1981] Hansson, R.; Holmberg, I.; Wikvall, K. 25-Hydroxylation vitamin D3 and side chain hydroxylations of 5beta-cholestane-3alpha,7alpha,12 alpha-triol by purified rabbit and rat liver microsomal cytochromes P-450 (1981), J. Biol. Chem., 256, 4345-4349.
[Furster 1999] Furster, C.; Bergman, T.; Wikvall, K. Biochemical characterization of a truncated form of CYP27A purified from rabbit liver mitochondria (1999), Biochem. Biophys. Res. Commun., 263, 663-666.
[Wikvall 1984] Wikvall, K. Hydroxylations in biosynthesis of bile acids. Isolation of a cytochrome P-450 from rabbit liver mitochondria catalyzing 26-hydroxylation of C27-steroids (1984), J. Biol. Chem., 259, 3800-3804.
[Andemson 1989] Andemson, S.; Davis, D.L.; Dahlback, H.; Jornvall, H.; Russell, D.W. Cloning, structure, and expression of the mitochondrial cytochrome P-450 sterol 26-hydroxylase, a bile acid biosynthetic enzyme (1989), J. Biol. Chem., 264, 8222-8229.
[Holmberg-Betsholtz 1993] Holmberg-Betsholtz, I.; Lund, E.; Bjorkhem, I.; Wikvall, K. Sterol 27-hydroxylase in bile acid biosynthesis. Mechanism of oxidation of 5beta-cholestane-3alpha,7alpha,12alpha,27-tetraol into 3alpha,7alpha,12alpha-trihydroxy-5beta-cholestanoic acid (1993), J. Biol. Chem., 266, 11079-11085.
[Bavner 2010] Bavner, A.; Shafaati, M.; Hansson, M.; Olin, M.; Shpitzen, S.; Meiner, V.; Leitersdorf, E.; Bjoerkhem, I. On the mechanism of accumulation of cholestanol in the brain of mice with a disruption of sterol 27-hydroxylase (2010), J. Lipid Res., 51, 2722-2730.
[Charvet 2011] Charvet, C.; Liao, W.L.; Heo, G.Y.; Laird, J.; Salomon, R.G.; Turko, I.V.; Pikuleva, I.A. Isolevuglandins and mitochondrial enzymes in the retina: mass spectrometry detection of post-translational modification of sterol-metabolizing CYP27A1 (2011), J. Biol. Chem., 286, 20413-20422.
[Frank 2015] Frank, D.J.; Waddling, C.A.; La, M.; Ortiz de Montellano, P.R. Cytochrome P450 125A4, the third cholesterol C-26 hydroxylase from Mycobacterium smegmatis (2015), Biochemistry, 54, 6909-6916.
[Voegeli 2013] Voegeli, I.; Jung, H.H.; Dick, B.; Erickson, S.K.; Escher, R.; Funder, J.W.; Frey, F.J.; Escher, G. Evidence for a role of sterol 27-hydroxylase in glucocorticoid metabolism in vivo (2013), J. Endocrinol., 219, 119-129.
[Uno 2014] Uno, Y.; Hosaka, S.; Yamazaki, H. Identification and analysis of CYP7A1, CYP17A1, CYP20A1, CYP27A1 and CYP51A1 in cynomolgus macaques (2014), J. Vet. Med. Sci., 76, 1647-1650.